FAD-dependent monooxygenase
KEGG ortholog K15387
Symbol: APDD
